Organism: Homo sapiens
Source: UniProt tissue, tissue

Members (37):
1. BFSP1, C20orf203, CACNA1B, CNIH1, CORT, CPA6, CYB561, CYP4A11, CYP4F2, DNAJC6, ECEL1, EPHA5, FGF12, FNDC4, GPR22, IL15RA, KCNAB3, KCNB1, KCND3, LTF, MIP, PDE9A, POLR3A, POMGNT2, QRFPR, RFX7, RGS17, RNF220, SALL3, SCGN, SIRT2, SLC22A2, UBE2K, UGP2, UQCRC1, WWC1, ZDHHC17

Category: Cortex